MNXR203365: reaction in the MetaNetX namespace

Reaction: a 3'-end 2'-deoxyribonucleotide-DNA + 2-phosphoglycolate = a 3'-end 2'-deoxyribonucleotide-3'-phosphoglycolate-DNA + H2O
Not balanced or not checked.

The same reaction in each source database:
- Rhea 81467: a 3'-end 2'-deoxyribonucleotide-3'-phosphoglycolate-DNA + H2O = 2-phosphoglycolate + a 3'-end 2'-deoxyribonucleotide-DNA + H(+)
